# 4-hydroxybutyrate---CoA ligase (ADP-forming)
KEGG ortholog K18593
EC: 6.2.1.56

[Reactions catalysed]
- 4-Hydroxybutanoic acid + ATP + CoA <=> 4-Hydroxybutyryl-CoA + ADP + Orthophosphate (R10758)

[Pathways]
- Carbon fixation pathways in prokaryotes (map00720)
- Metabolic pathways (map01100)
- Microbial metabolism in diverse environments (map01120)

[Functional classification]
- Enzymes > 6. Ligases > 6.2  Forming carbon-sulfur bonds > 6.2.1  Acid-thiol ligases > 6.2.1.56  4-hydroxybutyrate---CoA ligase (ADP-forming)

[Cross-references]
- COG: COG1042

[References]
- Konneke M et al. Ammonia-oxidizing archaea use the most energy-efficient aerobic pathway for CO2 fixation. Proc Natl Acad Sci U S A 111:8239-44 (2014) PMID:24843170
